2-oxo-3-[(8S)-epoxy-(2E,6E)-farnesyl]-6-(pyridin-3-yl)-2H-pyran-4-olate (cpd38933) in ModelSEED biochemistry

formula C25H30NO4, charge -1; SMILES C/C(=C\Cc1c([O-])cc(-c2cccnc2)oc1=O)CC/C=C(\C)CC[C@@H]1OC1(C)C; InChIKey RZIYORCRADGFNA-AWVGLTPVSA-M

ChEBI 149709

Formed in:
- NADPH + O2 + H+ + 4-hydroxy-3-[(2E,6E)-farnesyl]-6-(pyridin-3-yl)-2H-pyran-2-one => H2O + NADP + 2-oxo-3-[(8S)-epoxy-(2E,6E)-farnesyl]-6-(pyridin-3-yl)-2H-pyran-4-olate (rxn55663)
Consumed in:
- H+ + 2-oxo-3-[(8S)-epoxy-(2E,6E)-farnesyl]-6-(pyridin-3-yl)-2H-pyran-4-olate => deacetylpyripyropene E (rxn55664)